L-histidine degradation into L-glutamate in Cupriavidus pinatubonensis (strain JMP 134 / LMG 1197) (Cupriavidus necator (strain JMP 134))

Class: Amino-acid degradation

Sub-pathway: N-formimidoyl-L-glutamate from L-histidine
Step 3 of 3: Imidazolonepropionase, gene hutI (Reut_A2713), UniProt Q46XQ9, EC 3.5.2.7
  4-imidazolone-5-propanoate + H2O = N-formimidoyl-L-glutamate [RHEA:23660]
  Cofactors: Zn(2+), Fe(3+)
  Location: Cytoplasm
  Evidence for the pathway: by sequence model

Sub-pathway: L-glutamate from N-formimidoyl-L-glutamate (hydrolase route)
Step 1 of 1: Formimidoylglutamase, gene hutG (Reut_A1591), UniProt Q471H6, EC 3.5.3.8
  N-formimidoyl-L-glutamate + H2O = formamide + L-glutamate [RHEA:22492]
  Cofactors: Mn(2+)
  Evidence for the pathway: by sequence model
